Relations of Homo sapiens GGT8P in Comparative Toxicogenomics Database, through Pathway Commons

GGT8P is affected by 2,3,7,8-tetrachlorodibenzodioxine [PMID 29704546]; CH-223191 [PMID 29704546]; butanal [PMID 26079696]; cisplatin [PMID 27392435]; fipronil [PMID 28991164]; paracetamol [PMID 29067470]; silicon dioxide [PMID 23806026]; temozolomide [PMID 31758290].